Nevirapine Metabolism Pathway (SMP0000642, PW000618)

Organism: Homo sapiens
Category: Metabolite Pathway / Drug Metabolism

Reactions and transport
1. Nevirapine + Oxygen + NADPH + Hydrogen Ion => Water + 8-Hydroxynevirapine + NADP; enzyme: Cytochrome P450 3A4 (CYP3A4), Cytochrome P450 2D6 (CYP2D6), Cytochrome P450 2B6 (CYP2B6); in Endoplasmic Reticulum Membrane
2. Uridine diphosphate glucuronic acid + 8-Hydroxynevirapine => 8-Hydroxynevirapine glucuronide + Uridine 5'-diphosphate; enzyme: UDP-glucuronosyltransferase 1-10 (UGT1A10); EC 2.4.1.17; in Endoplasmic Reticulum Membrane
3. Transport: 8-Hydroxynevirapine glucuronide [Cytoplasm] => 8-Hydroxynevirapine glucuronide [Cytosol]; transporter: Multidrug resistance-associated protein 7 (ABCC10)
4. 8-Hydroxynevirapine glucuronide [Liver, Cytoplasm] + Adenosine triphosphate [Liver, Cytoplasm] + Water [Liver, Cytoplasm] => 8-Hydroxynevirapine glucuronide [Extracellular Space] + Adenosine diphosphate [Liver, Cytoplasm] + Phosphate [Liver, Cytoplasm]; enzyme: Multidrug resistance-associated protein 7 (ABCC10) in Cell Membrane
5. Nevirapine + Oxygen + NADPH + Hydrogen Ion => 3-Hydroxynevirapine + Water + NADP; enzyme: Cytochrome P450 2B6 (CYP2B6); EC 1.14.13.-; in Endoplasmic Reticulum Membrane
6. 3-Hydroxynevirapine + Uridine diphosphate glucuronic acid => Uridine 5'-diphosphate + 3-Hydroxynevirapine glucuronide; enzyme: UDP-glucuronosyltransferase 1-10 (UGT1A10); EC 2.4.1.17; in Endoplasmic Reticulum Membrane
7. Transport: 3-Hydroxynevirapine glucuronide [Cytoplasm] => 3-Hydroxynevirapine glucuronide [Cytosol]; transporter: Multidrug resistance-associated protein 7 (ABCC10)
8. 3-Hydroxynevirapine glucuronide [Liver, Cytoplasm] + Adenosine triphosphate [Liver, Cytoplasm] + Water [Liver, Cytoplasm] => 3-Hydroxynevirapine glucuronide [Extracellular Space] + Adenosine diphosphate [Liver, Cytoplasm] + Phosphate [Liver, Cytoplasm]; enzyme: Multidrug resistance-associated protein 7 (ABCC10) in Cell Membrane
9. Nevirapine + Oxygen + NADPH + Hydrogen Ion => Water + 12-Hydroxynevirapine + NADP; enzyme: Cytochrome P450 3A4 (CYP3A4), Cytochrome P450 2C9 (CYP2C9), Cytochrome P450 3A5 (CYP3A5), Cytochrome P450 2D6 (CYP2D6); in Endoplasmic Reticulum Membrane
10. Oxygen + 12-Hydroxynevirapine + Water => Hydrogen peroxide + 4-Carboxynevirapine; enzyme: Retinal dehydrogenase 1 (ALDH1A1); EC 1.2.1.36; in Cytoplasm
11. Uridine diphosphate glucuronic acid + 12-Hydroxynevirapine => Uridine 5'-diphosphate + 12-Hydroxynevirapine glucuronide; enzyme: UDP-glucuronosyltransferase 1-10 (UGT1A10); EC 2.4.1.17; in Endoplasmic Reticulum Membrane
12. Transport: 12-Hydroxynevirapine glucuronide [Cytoplasm] => 12-Hydroxynevirapine glucuronide [Cytosol]; transporter: Multidrug resistance-associated protein 7 (ABCC10)
13. 12-Hydroxynevirapine glucuronide [Liver, Cytoplasm] + Adenosine triphosphate [Liver, Cytoplasm] + Water [Liver, Cytoplasm] => 12-Hydroxynevirapine glucuronide [Extracellular Space] + Adenosine diphosphate [Liver, Cytoplasm] + Phosphate [Liver, Cytoplasm]; enzyme: Multidrug resistance-associated protein 7 (ABCC10) in Cell Membrane
14. Nevirapine + Oxygen + NADPH + Hydrogen Ion => Water + 2-Hydroxynevirapine + NADP; enzyme: Cytochrome P450 3A4 (CYP3A4), Cytochrome P450 3A5 (CYP3A5); in Endoplasmic Reticulum Membrane
15. Uridine diphosphate glucuronic acid + 2-Hydroxynevirapine => Uridine 5'-diphosphate + 2-Hydroxynevirapine glucuronide; enzyme: UDP-glucuronosyltransferase 1-10 (UGT1A10); EC 2.4.1.17; in Endoplasmic Reticulum Membrane
16. Transport: 2-Hydroxynevirapine glucuronide [Cytoplasm] => 2-Hydroxynevirapine glucuronide [Cytosol]; transporter: Multidrug resistance-associated protein 7 (ABCC10)
17. 2-Hydroxynevirapine glucuronide [Liver, Cytoplasm] + Adenosine triphosphate [Liver, Cytoplasm] + Water [Liver, Cytoplasm] => 2-Hydroxynevirapine glucuronide [Extracellular Space] + Adenosine diphosphate [Liver, Cytoplasm] + Phosphate [Liver, Cytoplasm]; enzyme: Multidrug resistance-associated protein 7 (ABCC10) in Cell Membrane

Regulation
Inhibition (-): HIV Reverse Transcriptase

Linked pathways
HIV Reverse Transcriptase

Proteins
Cytochrome P450 2D6 (CYP2D6, P10635); Cytochrome P450 3A4 (CYP3A4, P08684); Cytochrome P450 2B6 (CYP2B6, P20813); Cytochrome P450 3A5 (CYP3A5, P20815); Cytochrome P450 2C9 (CYP2C9, P11712); UDP-glucuronosyltransferase 1-10 (UGT1A10, Q9HAW8); Multidrug resistance-associated protein 7 (ABCC10, Q5T3U5); Retinal dehydrogenase 1 (ALDH1A1, P00352)

Metabolites
12-Hydroxynevirapine; 12-Hydroxynevirapine glucuronide; 2-Hydroxynevirapine; 2-Hydroxynevirapine glucuronide; 3-Hydroxynevirapine; 3-Hydroxynevirapine glucuronide; 4-Carboxynevirapine; 8-Hydroxynevirapine; 8-Hydroxynevirapine glucuronide; Adenosine diphosphate; Adenosine triphosphate; Hydrogen Ion; Hydrogen peroxide; NADP; NADPH; Nevirapine; Oxygen; Phosphate; Uridine 5'-diphosphate; Uridine diphosphate glucuronic acid; Water

Summary
Nevirapine is used in the treatment of human immunodeficiency virus (HIV) type 1 (HIV-1) infection. It is a non-nucleoside reverse transcriptase inhibitor (NNRTI) that binds to the tyrosines at amino acid residues 181 and 188 of HIV-1 reverse transcriptase. Nevirapine is metabolized in the liver to 2-, 3-, 8-, and 12-hydroxynevirapine by the induction of CYP enzymes, mainly CYP3A4 and CYP2B6. 12-hydroxynevirapine may be further oxidated by ALDH to form 4-carboxynevirapine. These hydroxyl metabolites are glucuronidated by UDP glucuronosyl transferases (UGTs), then exit the cell via the adenosine triphosphate-binding cassette gene ABCC10 for urinary excretion.

References
PMID 19364830, PMID 18729332, PMID 10421616, PMID 22082652, PMID 8452345, PMID 7533197, PMID 12527806, PMID 12566991, PMID 11214971, PMID 11470993, PMID 15190123, PMID 2573390, PMID 11181494, PMID 3460094, PMID 3267210, PMID 2574001, PMID 15768052, PMID 21289075